RHEA:75743: 10-oxo-(11E)-octadecenoate + NADH + H(+) = 10-hydroxy-(11E)-octadecenoate + NAD(+)

Left side:
- 10-oxo-(11E)-octadecenoate [10-keto-(11E)-octadecenoate(1−)]: CHEBI:194436; formula C18H31O3, charge -1; SMILES CCCCCC/C=C/C(=O)CCCCCCCCC(=O)[O-]
- NADH [NADH(2−)]: CHEBI:57945; formula C21H27N7O14P2, charge -2; SMILES NC(=O)C1=CN([C@@H]2O[C@H](COP(=O)([O-])OP(=O)([O-])OC[C@H]3O[C@@H](n4cnc5c(N)ncnc54)[C@H](O)[C@@H]3O)[C@@H](O)[C@H]2O)C=CC1
- H(+) [hydron]: CHEBI:15378; formula H, charge 1; SMILES [H+]
Right side:
- 10-hydroxy-(11E)-octadecenoate [10-HOME(11E)(1−)]: CHEBI:194439; formula C18H33O3, charge -1; SMILES CCCCCC/C=C/C(O)CCCCCCCCC(=O)[O-]
- NAD(+) [NAD(1−)]: CHEBI:57540; formula C21H26N7O14P2, charge -1; SMILES NC(=O)c1ccc[n+]([C@@H]2O[C@H](COP(=O)([O-])OP(=O)([O-])OC[C@H]3O[C@@H](n4cnc5c(N)ncnc54)[C@H](O)[C@@H]3O)[C@@H](O)[C@H]2O)c1
Reaction SMILES (left to right): CCCCCC/C=C/C(=O)CCCCCCCCC(=O)[O-].NC(=O)C1=CN([C@@H]2O[C@H](COP(=O)([O-])OP(=O)([O-])OC[C@H]3O[C@@H](N4C=NC5=C4N=CN=C5N)[C@H](O)[C@@H]3O)[C@@H](O)[C@H]2O)C=CC1.[H+]>>CCCCCC/C=C/C(O)CCCCCCCCC(=O)[O-].NC(=O)C1=CC=C[N+]([C@@H]2O[C@H](COP(=O)([O-])OP(=O)([O-])OC[C@H]3O[C@@H](N4C=NC5=C4N=CN=C5N)[C@H](O)[C@@H]3O)[C@@H](O)[C@H]2O)=C1
Status: approved, chemically balanced.

Enzymes curated in Swiss-Prot (1 proteins, 1 organisms):
- Lactiplantibacillus plantarum (Lactobacillus plantarum): cla-dh, CLA biosynthesis dehydrogenase/reductase (P0DX40; physiological direction left-to-right; experimental; PMID:24127592)

Literature: PMID:24127592
